Reaction: H2O + Moxalactam <-> Substituted beta-amino acid (SABIO-RK)

Bacillus cereus: beta-lactamase (EC 3.5.2.6), P14488. Source: An overview of the kinetic parameters of class B beta-lactamases (PMID 8471035).
  - Moxalactam + H2O => Substituted beta-amino acid; rate law Michaelis-Menten; pH 6, 30 °C; kcat 1.2 s^-1, kcat/Km(Moxalactam) 1900 M^-1 s^-1, Km(Moxalactam) 0.000644 ± 9e-05 M
Enterobacter cloacae: beta-lactamase (EC 3.5.2.6), nmcA (P52663). Source: A kinetic study of NMC-A beta-lactamase, an Ambler class A carbapenemase also hydrolyzing cephamycins (PMID 8807798).
  - Moxalactam + H2O => Substituted beta-amino acid; recombinant; pH 7, 37 °C; kcat/Km(Moxalactam) 0.0286 M^-1 s^-1, Km(Moxalactam) 0.0003 M, kcat 8.6 s^-1
Pseudomonas aeruginosa: beta-lactamase (EC 3.5.2.6), bla(BEL1) (Q3SAW3). Source: BEL-1, a novel clavulanic acid-inhibited extended-spectrum beta-lactamase, and the class 1 integron In120 in Pseudomonas aeruginosa (PMID 16127048).
  - Moxalactam + H2O => Substituted beta-amino acid; recombinant; pH 7, 30 °C; kcat 0 to 0.01 s^-1
Serratia marcescens: beta-lactamase (EC 3.5.2.6).
  - Moxalactam + H2O => Substituted beta-amino acid; rate law Michaelis-Menten; pH 8.2, 30 °C; Km(Moxalactam) 6e-05 ± 7e-06 M, concentration(Moxalactam) 0.0002 M, kcat 0.12 ± 0.01 s^-1, kcat/Km(Moxalactam) 2000 M^-1 s^-1
Serratia marcescens: beta-lactamase (EC 3.5.2.6), P52699. Source: Molecular characterization of an enterobacterial metallo beta-lactamase found in a clinical isolate of Serratia marcescens that shows imipenem resistance (PMID 8141584).
  - Moxalactam + H2O => Substituted beta-amino acid; cofactor Zn2+; rate law Michaelis-Menten; recombinant; pH 7, 30 °C; Km(Moxalactam) 7.55e-06 M, concentration(Zn2+) 0.0001 M
Shewanella frigidimarina: beta-lactamase (EC 3.5.2.6), bla (Q53BU0). Source: Genetic and biochemical characterization of the chromosome-encoded class B beta-lactamases from Shewanella livingstonensis (SLB-1) and Shewanella frigidimarina (SFB-1) (PMID 15772146).
  - H2O + Moxalactam => Substituted beta-amino acid; rate law Michaelis-Menten; recombinant; pH 7, 30 °C; Km(Moxalactam) 0.0024 M
Stenotrophomonas maltophilia: beta-lactamase (EC 3.5.2.6).
  - H2O + Moxalactam => Substituted beta-amino acid; rate law Michaelis-Menten; recombinant; pH 7, 25 °C; kcat/Km(Moxalactam) 3e+04 M^-1 s^-1, Km(Moxalactam) 5e-06 ± 1e-06 M, concentration(Moxalactam) 5e-07 to 5e-05 M, kcat 0.15 ± 0.01 s^-1
Stenotrophomonas maltophilia: beta-lactamase (EC 3.5.2.6), blaS (O51899). Source: An overview of the kinetic parameters of class B beta-lactamases (PMID 8471035).
  - H2O + Moxalactam => Substituted beta-amino acid; rate law Michaelis-Menten; pH 7, 35 °C; kcat/Km(Moxalactam) 2.9e+05 M^-1 s^-1, Km(Moxalactam) 1e-06 ± 5e-08 M, kcat 0.29 s^-1